Possible Homo sapiens genes, matched automatically to the figure's text: REL, NFKB2, RELA, NLRP3, IL18, NFKB1, RELB, IFNA1, TLR9

Caption: The role of mtDNA in activating the innate immune response. Ischaemic damage-induced loss of membrane potential and mitochondrial swelling can lead to opening of a non-selective permeability transition pore (MPTP) in the mitochondrial inner membrane that releases mitochondrial molecules, like cytochrome c, ATP, ROS, N-formyl peptides and mtDNA, into the cytosol. Released mitochondrial components can act as mitochondrial damage associated molecular patterns (mtDAMPs). When released, they function as signals for injury in cells and activate the innate immune response. MtDNA, due to its similarity to bacterial DNA, can activate the TLR9 dependent immune response and in turn stimulate activation of the transcription factor NF-κB and therefore expression of the cytokine IL-6, which is released from the cell and functions as a stimulus for immune cells. In addition, mtDNA is involved in the activation of the NLRP3 inflammasome that senses cytosolic DNA and stimulates the caspase-1-dependent release of IL-1β and IL-18. Furthermore, the ER-linked STING pathway can be activated inducing the expression of interferon type 1 and its inflammatory signalling pathways
Paper: Mitochondrial mechanisms and therapeutics in ischaemia reperfusion injury. Jack L. Martin, et al. Pediatr Nephrol. 2019;34(7):1167-1174. PMC6366561, F3
Pathway figure: MtDNA in activating the innate immune response
